Pathway figure: In-Silico Characterization of Estrogen Reactivating Beta-Glucuronidase Enzyme in GIT Associated Microbiota of Normal Human and Breast Cancer Patients
Paper: In-Silico Characterization of Estrogen Reactivating β-Glucuronidase Enzyme in GIT Associated Microbiota of Normal Human and Breast Cancer Patients. Fatima Muccee, et al. Genes (Basel). 2022 Sep;13(9):1545. PMC9498756, F1

Caption: Pathway involved in conjugation and deconjugation of estradiol and estrone by UGTs and gmGUS, respectively.
